Organism: Mus musculus
Source: PhosphoSitePlus regulatory sites

Modified sites with a known effect (1):
- S1456 phosphorylation: IDSMLMGsGAFVRKI | domain Ribonuclease_3 | function: protein degradation | note: inflammatory response | PMID 29907159

Protein: Dicer1 (dicer 1, ribonuclease type III)
Protein type: Cell development/differentiation; EC 3.1.26.3; Helicase; RNA processing; RNA-binding; Ribonuclease
UniProt: Q8R418
